Pathway figure: Network Approaches to Integrate Analyses of Genetics and Metabolomics Data with Applications to Fetal Programming Studies
Paper: Network Approaches to Integrate Analyses of Genetics and Metabolomics Data with Applications to Fetal Programming Studies. Alan Kuang, et al. Metabolites. 2022 Jun;12(6):512. PMC9229972, F3
Automatic matches of the figure's words to Homo sapiens gene names (unchecked): GC, C3, C2, SLC16A9, ACCS, CS

Caption: Subgraph of 1-hr BNM highlighting four potential SMM pathway. Nodes represent the metabolite, genotype and phenotype variables and edges represent the conditional dependencies between them. The maternal features are represented by square nodes and the offspring features are represented by circle nodes. Newborn outcome variables are grey, genotypes are green, and the remaining colors correspond to different metabolite classes. The solid, red edges correspond to the four purported SMM pathways involving 1-hr metabolites with statistically significant IDE after FDR correction and positive proportion mediated in the training data set, with nominal significance and positive PM confirmed in the validation data set. Dashed, grey edges correspond to nodes adjacent to the SMM pathways. AA, amino acid; AC, acylcarnitine; CHO, carbohydrate; FA, fatty acid; GC/TCA, glycolysis/tricarboxylic acid cycle; OA, organic acid; PUR/PYR, purine or pyrimidine.
